1-(mycothiol-S-yl)-N-demethyllincomycin (cpd46846) in ModelSEED biochemistry

formula C33H59N4O18S, charge 1, mass 831.905; SMILES CCC[C@H]1C[NH2+][C@H](C(=O)N[C@@H]([C@H]2O[C@H](SC[C@H](NC(C)=O)C(=O)N[C@H]3[C@@H](O[C@@H]4[C@H](O)[C@H](O)[C@@H](O)[C@H](O)[C@H]4O)O[C@H](CO)[C@@H](O)[C@@H]3O)[C@H](O)[C@@H](O)[C@H]2O)[C@@H](C)O)C1; InChIKey VMDWZFPVSRHWAM-QLSPONKRSA-O

MetaCyc CPD-22832

Formed in:
- Mycothiol + ergothioneyl-N-demethyllincomycin <=> Ergothioneine + 1-(mycothiol-S-yl)-N-demethyllincomycin (rxn57162)
Consumed in:
- H2O + 1-(mycothiol-S-yl)-N-demethyllincomycin <=> H+ + 1-O-(2-Amino-2-deoxy-alpha-D-glucopyranosyl)-1D-myo-inositol + N-demethyllincomycin mercapturate (rxn59044)